Automatic matches of the figure's words to Homo sapiens gene names (unchecked): GJA1, PRRT2, PRKCA, PRKCB, PRKCD, PRKCE, PRKCG, PRKCH, PRKCI, PRKCQ, PRKCZ, PRKD3, AKT1, PTK2B, P2RX7, SLCO1A2, ATP8A2, IL6, IL18

Caption: Proposed role of Cx43 pathway and ATP in inflammatory activation of microglia in epilepsy. Under physiological conditions, Cx43 is phosphorylated and the channel is closed. Cx43 is dephosphorylated by a variety of protein kinases or protein phosphorylases in epilepsy. The change in Cx43 conformation leads to abnormal opening of the channels. The release of the intracellular ATP mediates the activation and differentiation of microglia into proinflammatory phenotypes, and mediates the process of neuroinflammatory response in epilepsy. Cx43, connexin 43; TNF, tumor necrosis factor; IL, interleukin; ATP, adenosine triphosphate.
Paper: Inflammatory response in epilepsy is mediated by glial cell gap junction pathway. Guangliang Wang, et al. Mol Med Rep. 2021 Jul;24(1):493. PMC8127031, F1
Pathway figure: Inflammatory response in epilepsy is mediated by glial cell gap junction pathway
